Pathway figure: Apicoplast isoprenoid biosynthesis is critical for P. falciparum survival of febrile temperatures
Paper: The apicoplast link to fever-survival and artemisinin-resistance in the malaria parasite. Min Zhang, et al. Nat Commun. 2021;12:4563. PMC8316339, F5
Candidate Homo sapiens genes, from OCR of the figure and alias matching: RAB5C, RAB11B, LAP, KLHL27

Caption: a Ten of 11 pB-mutants in genes related to apicoplast isoprenoid biosynthesis represented in the 1K-library were HS-Sensitive. Mutants are ranked by phenotype from HS-Sensitive (red) to HS-Tolerant (green). Circles indicate each HS-Sensitive mutant related to isoprenoid biosynthesis. *The isoprenoid biosynthesis genes we identified as directly upregulated in response to HS via RNAseq (DXS, PF3D7_1337200; apicoplast RNA methyltransferase, PF3D7_0218300). b Key enzymes in the P. falciparum isoprenoid biosynthesis pathway are upregulated in response to heat-shock (red circle), dysregulated in HS-Sensitive mutants (ocher), and absent in malaria-parasites of hosts that do not present fever. Pathway diagram modeled from. Isoprenoid biosynthesis genes upregulated in HS include DXS, 2-C-methyl-d-erythritol 2,4-cyclodiphosphate synthase (IspF, PF3D7_0209300), pyruvate kinase II (PyKII, PF3D7_1037100), phosphoenolpyruvate/phosphate translocator (PPT, PF3D7_0530200), triosephosphate isomerase (TIM, PF3D7_1439900), triosephosphate transporter (TPT, PF3D7_1218400), and upstream-regulator of MEP-pathway substrates HAD1-phosphotase (HAD1, PF3D7_1033400). All direct downstream-targets prenylated by bifunctional farnesyl/geranylgeranyl diphosphate synthase (FPPS/GGPPS, PF3D7_1128400) with products of the MEP-pathway (zigzag) represented in pooled screening were HS-Sensitive, including the Rab-family vesicular trafficking proteins (Rab5c, PF3D7_0106800; Rab7, PF3D7_0903200; Rab11b, PF3D7_1340700), as were several digestive vacuole proteases and proteins involved in hemoglobin digestion (PM1, PF3D7_1407900; ATCase, PF3D7_1344800; M1AAP, PF3D7_1311800; LAP, PF3D7_1446200; HSP70, PF3D7_0818900). The key thiamin-synthesis enzyme hydroxyethylthiazole kinase (ThzK, PF3D7_1239600) is absent in P. berghei and P. yoelii, malaria-parasites whose rodent hosts do not present fever. c P. falciparum genes with plant orthologs (green circles) indicating potential endosymbiont-ancestry tend to be increased in response to HS vs. genes that do not have plant orthologs (gray circles). P. falciparum genes with potential endosymbiont-ancestry were derived from 1919 ortholog-pairs between Arabidopsis thaliana and P. falciparum (data from OrthoMCLv5.0). The listed processes are sorted based on the ratio of plant-like to non-plant-like orthologs. Source data are provided as a Source Data file.
